Pathway figure: Simplified scheme of early FcERI-mediated signaling events
Paper: New developments in mast cell biology. Janet Kalesnikoff, et al. Nat Immunol. ;9(11):1215-1223. PMC2856637, Figure 1
Candidate Homo sapiens genes, from OCR of the figure and alias matching: BTK, PDK1, SYK, FYN, LYN, GAB2, GRB2, BCL10, SNAP23, STIM1

Caption: Simplified scheme of early FcεRI-mediated signaling events. Ag-induced crosslinking of FcεRI induces activation of Lyn, which phosphorylates FcεRI ITAMs (green) and activates Syk following ITAM binding, and Fyn, which phosphorylates the adaptor Gab2 to activate the PI3K pathway. Lyn and Syk phosphorylate many adaptor molecules, e.g., LAT and NTAL, and enzymes to regulate activation of the Ras, PLCγ, PI3K and other pathways. Grb2 and SOS activate the Ras/Erk pathway, which regulates transcription factor activation and arachidonic acid metabolism (through PLA2 activation). PLCγ can either be activated through the coordinated function of LAT/Gads/SLP-76/Vav and Btk or independently of LAT through a PI3K/Btk-dependent pathway. PLCγ activation regulates classical PKC activation (through DAG generation) and calcium responses (through the generation of IP3). IP3 binding to the IP3R triggers Ca2+ release from the ER; STIM1 couples ER Ca2+ store depletion with the activation of CRAC channels, leading to the influx of extracellular Ca2+ and ICRAC. The PI3K product, PI(3,4,5)P3, is an important lipid mediator that regulates the activity of various enzymes, e.g., Btk, Akt, PDK1, PLD and SK, and the formation of other lipid mediators, e.g., DAG and S1P. S1P can act intracellulary, to regulate Ca2+ influx and degranulation (independently of PLC and IP3), and extracellularly (following secretion from the cell) by binding to surface S1P1 or S1P2 receptors and thereby inducing cytoskeletal rearrangement or enhancing degranulation, respectively. The IKK complex consists of two catalytic subunits, IKKα/IKK1 and IKKβ/IKK2, and a regulatory subunit, NEMO/IKKγ; this complex phosphorylates IκB to activate the transcription factor NFκB. IKKβ/IKK2 also phosphorylates SNAP23 to facilitate SNARE complex formation. Arrows indicate the contributions of these signaling pathways toward mast cell degranulation, arachidonic acid metabolism, and cytokine/chemokine/growth factor production. Note: some arrows do not indicate direct interactions or targets. Bcl10, B cell lymphoma 10; Btk, Bruton’s tyrosine kinase; Ca2+, calcium; CaM, calmodulin; CRAC, Ca2+ release activated calcium channel; DAG, diacylglycerol; Gab2, Grb2 associated binding protein 2; GADS, Grb2 related adaptor downstream of Shc; ER, endoplasmic reticulum; Erk, extracellular signal-regulated kinase; ICRAC, Ca2+ release activated current; IκB, inhibitor of κB; IKK, IκB kinase; IP3, inositol 1,4,5-trisphosphate; IP3R, IP3 receptor; ITAM, immunoreceptor tyrosine based activation motif; LAT, linker for activation of T cells; MALT1, mucosa associated lymphoid tissue lymphoma translocation protein 1; NEMO, NFκB essential modulator; NFAT, nuclear factor of activated T cells; NFκB, nuclear factor κB; NTAL, non-T cell activation linker; PI3K, phosphoinositide 3-kinase; PI(3,4,5)P3, phosphatidylinositol 3,4,5-trisphosphate; PKC, protein kinase C; PL, phospholipase; RasGRP, Ras guanyl nucleotide-releasing protein; S1P, sphingosine 1 phosphate; SK, sphingosine kinase; SLP-76, SH2-domain containing leukocyte protein of 76 kDa; SOS, son of sevenless homolog; Sph, sphingosine; STIM1, stromal interaction molecule 1.
